# CELSR1 mutation
KEGG variant 9620v1, Homo sapiens
Type: Loss of function
Gene: CELSR1  cadherin EGF LAG seven-pass G-type receptor 1 isoform 2 precursor

## Variations
- mutations; OmimVar: 604523

## Networks
- WNT signaling (nt06505)
- Cadherin signaling (nt06549)

## Diseases
- Lymphatic malformation (H00535)
- Yellow nail syndrome (H03009)

## References
- Gonzalez-Garay ML et al. A novel mutation in CELSR1 is associated with hereditary lymphedema. Vasc Cell 8:1 (2016) doi:10.1186/s13221-016-0035-5
- Kurolap A et al. Impaired Wnt/Planar Cell Polarity Signaling in Yellow Nail Syndrome. Ann Intern Med 178:39-49 (2025) doi:10.7326/ANNALS-24-01101
